# OR8D2
Organism: Homo sapiens
Protein name: Olfactory receptor 8D2

Ligands in cell-cell communication lists:
1. APOA1 (Apolipoprotein A-I): listed by NicheNet v1; predicted
2. F2 (Prothrombin): listed by Qiao 2014
3. KLK3 (Prostate-specific antigen): listed by NicheNet v1; predicted
4. PCDH1 (Protocadherin-1): listed by NicheNet v1; predicted
5. PF4V1 (Platelet factor 4 variant): listed by Qiao 2014
6. PPBP (Platelet basic protein): listed by Qiao 2014
7. TTR (Transthyretin): listed by Qiao 2014